RHEA:31399: all-trans-4,4'-diapophytofluene + FAD + H(+) = all-trans-4,4'-diapo-zeta-carotene + FADH2

Left side:
- all-trans-4,4'-diapophytofluene: CHEBI:62740; formula C30H46, charge 0; SMILES CC(C)=CCC/C(C)=C/C=C/C(C)=C/C=C/C=C(\C)CC/C=C(\C)CCC=C(C)C
- FAD [FAD(3−)]: CHEBI:57692; formula C27H30N9O15P2, charge -3; SMILES Cc1cc2nc3c(=O)[n-]c(=O)nc-3n(C[C@H](O)[C@H](O)[C@H](O)COP(=O)([O-])OP(=O)([O-])OC[C@H]3O[C@@H](n4cnc5c(N)ncnc54)[C@H](O)[C@@H]3O)c2cc1C
- H(+) [hydron]: CHEBI:15378; formula H, charge 1; SMILES [H+]
Right side:
- all-trans-4,4'-diapo-zeta-carotene [all-trans-4,4'-diapo-ζ-carotene]: CHEBI:62742; formula C30H44, charge 0; SMILES CC(C)=CCC/C(C)=C/C=C/C(C)=C/C=C/C=C(C)/C=C/C=C(\C)CCC=C(C)C
- FADH2 [FADH2(2−)]: CHEBI:58307; formula C27H33N9O15P2, charge -2; SMILES Cc1cc2c(cc1C)N(C[C@H](O)[C@H](O)[C@H](O)COP(=O)([O-])OP(=O)([O-])OC[C@H]1O[C@@H](n3cnc4c(N)ncnc43)[C@H](O)[C@@H]1O)c1[nH]c(=O)[nH]c(=O)c1N2
Reaction SMILES (left to right): CC(C)=CCC/C(C)=C/C=C/C(C)=C/C=C/C=C(\C)CC/C=C(\C)CCC=C(C)C.CC1=CC2=C(C=C1C)N(C[C@H](O)[C@H](O)[C@H](O)COP(=O)([O-])OP(=O)([O-])OC[C@H]1O[C@@H](N3C=NC4=C3N=CN=C4N)[C@H](O)[C@@H]1O)C1=NC(=O)[N-]C(=O)C1=N2.[H+]>>CC(C)=CCC/C(C)=C/C=C/C(C)=C/C=C/C=C(C)/C=C/C=C(\C)CCC=C(C)C.CC1=CC2=C(C=C1C)N(C[C@H](O)[C@H](O)[C@H](O)COP(=O)([O-])OP(=O)([O-])OC[C@H]1O[C@@H](N3C=NC4=C3N=CN=C4N)[C@H](O)[C@@H]1O)C1=C(N2)C(=O)NC(=O)N1
Status: approved, chemically balanced.
Cross-references: MetaCyc RXN-9304; KEGG R09744
Comment: RHEA:31399 part of RHEA:31391 RHEA:31399 part of RHEA:42800

Literature: PMID:11566453, PMID:15933032, PMID:19618272, PMID:10498735, PMID:8002598
